3-O-Methylglucose
Rattus norvegicus, Comparative Toxicogenomics Database, MeSH D019325

Interactions in context:
- INS1 protein results in increased transport of 3-O-Methylglucose (PMID 2185640)
- INS1 protein results in increased uptake of 3-O-Methylglucose (PMID 2204694, 8404595)
- Manganese deficiency inhibits the reaction [INS1 protein results in increased uptake of 3-O-Methylglucose] (PMID 2204694)
- oxophenylarsine inhibits the reaction [INS1 protein results in increased transport of 3-O-Methylglucose] (PMID 2185640)
- pervanadate promotes the reaction [INS1 protein results in increased uptake of 3-O-Methylglucose] (PMID 8404595)
- Quercetin inhibits the reaction [pervanadate promotes the reaction [INS1 protein results in increased uptake of 3-O-Methylglucose]] (PMID 8404595)
- Cytochalasin B inhibits the reaction [SLC2A2 protein results in increased uptake of 3-O-Methylglucose] (PMID 10825458)
- Mercuric Chloride inhibits the reaction [SLC2A2 protein results in increased uptake of 3-O-Methylglucose] (PMID 10825458)
- SLC2A2 protein results in increased uptake of 3-O-Methylglucose (PMID 10825458)
